MNXR120955: 3,8-divinyl protochlorophyllide a 8-vinyl-reductase (ferredoxin)

Reaction: 2 a reduced ferredoxin [iron-sulfur] cluster (MNXM169) + 2 H(+) (MNXM1) + chlorophyllide a2 (MNXM726241) = 2 an oxidized ferredoxin [iron-sulfur] cluster (MNXM178) + chlorophyllide a (MNXM735407)
Mass and charge balanced.
Compounds:
- a reduced ferredoxin [iron-sulfur] cluster (MNXM169; metacycM:Reduced-ferredoxins), Fe2S2*8, charge 1, SMILES [*][*][Fe+2]1([*][*])[S-2][Fe+3]([*][*])([*][*])[S-2]1
- H(+) (MNXM1; mnx:PROTON), H, charge 1, SMILES [H+]
- chlorophyllide a2 (MNXM726241; metacycM:DIVINYLCHLOROPHYLLIDE-A), C35H30MgN4O5, charge -2, SMILES C=CC1=C(C)C2=CC3=C(C=C)C(C)=C4C=C5[C@@H](C)[C@H](CCC(=O)[O-])C6=N5~[Mg]5(N43)N3C(=CC1=N2~5)C(C)=C1C(=O)[C-](C(=O)OC)C6=C13
- an oxidized ferredoxin [iron-sulfur] cluster (MNXM178; metacycM:Oxidized-ferredoxins), Fe2S2*8, charge 2, SMILES [*][*][Fe+3]1([*][*])[S-2][Fe+3]([*][*])([*][*])[S-2]1
- chlorophyllide a (MNXM735407; metacycM:CHLOROPHYLLIDE-A), C35H32MgN4O5, charge -2, SMILES C=CC1=C2C=C3C(C)=C(CC)C4=N3~[Mg]35N2C(=C1C)C=C1[C@@H](C)[C@H](CCC(=O)[O-])C(=N1~3)C1=C2C(=C(C)C(=C4)N25)C(=O)[C-]1C(=O)OC
EC numbers: 1.3.7.13 (3,8-divinyl protochlorophyllide a 8-vinyl-reductase (ferredoxin))

The same reaction in each source database:
- MetaCyc RXN-17491: chlorophyllide a + 2 an oxidized ferredoxin [iron-sulfur] cluster <= chlorophyllide a2 + 2 a reduced ferredoxin [iron-sulfur] cluster + 2 H+
